Pathway figure: PRESERVING MITOCHONDRIAL FUNCTION PREVENTS THE PROTEASOMAL DEGRADATION OF GTP CYCLOHYDROLASE I
Paper: PRESERVING MITOCHONDRIAL FUNCTION PREVENTS THE PROTEASOMAL DEGRADATION OF GTP CYCLOHYDROLASE I. SHRUTI SHARMA, et al. Free Radic Biol Med. ;53(2):216-229. PMC3527085, F12
Possible Homo sapiens genes, matched automatically to the figure's text: STUB1, NOS3, GCH1, HSP90AA1

Caption: ADMA-induces mitochondrial dysfunction reducing cellular ATP levels. As the activity of Hsp90 is ATP-dependent, GCH1/Hsp90 interactions are disrupted. This leads to increased binding of Hsp70 to GCH1 leading to the recruitment of CHIP. CHIP then ubiquitinates GCH1 targeting it for proteasomal degradation. The resulting BH4 deficiency induces eNOS uncoupling. L-carnitine supplementation short-circuits this degradation pathway by maintaining mitochondrial function.
